MNXR199743: reaction in the MetaNetX namespace

Reaction: malonyl-CoA + curacin intermediate-[CurJ polyketide synthase] + a holo acp domain within [CurK polyketide synthase] + 3 H(+) + 2 NADPH = CO2 + curacin intermediate-[CurK polyketide synthase] + a holo acp domain within [CurJ polyketide synthase] + 2 NADP(+) + CoA + H2O
Mass and charge balanced.
Compounds:
- malonyl-CoA (MNXM1106093; chebi:57384), C24H33N7O19P3S, charge -5, SMILES CC(C)(COP(=O)([O-])OP(=O)([O-])OC[C@H]1O[C@@H](N2C=NC3=C2N=CN=C3N)[C@H](O)[C@@H]1OP(=O)([O-])[O-])[C@@H](O)C(=O)NCCC(=O)NCCSC(=O)CC(=O)[O-]
- curacin intermediate-[CurJ polyketide synthase] (MNXM1562684; metacycM:Acyl-CurJ), C31H46N4O9PS2*2, charge -1, SMILES [*]N[C@@H](COP(=O)([O-])OCC(C)(C)[C@@H](O)C(=O)NCCC(=O)NCCSC(=O)/C(C)=C/C=C/CC/C=C\[C@@H]1CSC([C@@H]2C[C@@H]2C)=N1)C([*])=O
- a holo acp domain within [CurK polyketide synthase] (MNXM1562833; metacycM:CurK-ACP-Domain), C14H25N3O8PS*2, charge -1, SMILES [*]N[C@@H](COP(=O)([O-])OCC(C)(C)[C@@H](O)C(=O)NCCC(=O)NCCS)C([*])=O
- H(+) (MNXM1; mnx:PROTON), H, charge 1, SMILES [H+]
- NADPH (MNXM738702; chebi:57783), C21H26N7O17P3, charge -4, SMILES NC(=O)C1=CN([C@@H]2O[C@H](COP(=O)([O-])OP(=O)([O-])OC[C@H]3O[C@@H](N4C=NC5=C4N=CN=C5N)[C@H](OP(=O)([O-])[O-])[C@@H]3O)[C@@H](O)[C@H]2O)C=CC1
- CO2 (MNXM13; chebi:16526), CO2, charge 0, SMILES O=C=O
- curacin intermediate-[CurK polyketide synthase] (MNXM1562685; metacycM:Acyl-CurK), C33H50N4O9PS2*2, charge -1, SMILES [*]N[C@@H](COP(=O)([O-])OCC(C)(C)[C@@H](O)C(=O)NCCC(=O)NCCSC(=O)CC/C(C)=C/C=C/CC/C=C\[C@@H]1CSC([C@@H]2C[C@@H]2C)=N1)C([*])=O
- a holo acp domain within [CurJ polyketide synthase] (MNXM1562832; metacycM:CurJ-ACP-Domain), C14H25N3O8PS*2, charge -1, SMILES [*]N[C@@H](COP(=O)([O-])OCC(C)(C)[C@@H](O)C(=O)NCCC(=O)NCCS)C([*])=O
- NADP(+) (MNXM5; chebi:58349), C21H25N7O17P3, charge -3, SMILES NC(=O)C1=CC=C[N+]([C@@H]2O[C@H](COP(=O)([O-])OP(=O)([O-])OC[C@H]3O[C@@H](N4C=NC5=C4N=CN=C5N)[C@H](OP(=O)([O-])[O-])[C@@H]3O)[C@@H](O)[C@H]2O)=C1
- CoA (MNXM727276; chebi:57287), C21H32N7O16P3S, charge -4, SMILES CC(C)(COP(=O)([O-])OP(=O)([O-])OC[C@H]1O[C@@H](N2C=NC3=C2N=CN=C3N)[C@H](O)[C@@H]1OP(=O)([O-])[O-])[C@@H](O)C(=O)NCCC(=O)NCCS
- H2O (WATER; mnx:WATER), H2O, charge 0, SMILES [H]O[H]

The same reaction in each source database:
- MetaCyc RXN-23051: curacin intermediate-[CurJ polyketide synthase] + a holo acp domain within [CurK polyketide synthase] + malonyl-CoA + 2 NADPH + 3 H+ => curacin intermediate-[CurK polyketide synthase] + a holo acp domain within [CurJ polyketide synthase] + CO2 + coenzyme A + 2 NADP+ + H2O
